MNXR187933: reaction in the MetaNetX namespace

Reaction: 2 H(+) + 2 Reduced-ferredoxins + a 1-[(6Z,9Z,12Z)-octadectrienoyl]-2-acyl-glycerolipid + O2 = 2 Oxidized-ferredoxins + a 1-[(6Z,9Z,12Z,15Z)-octadectetraenoyl]-2-acyl-glycerolipid + 2 H2O
Mass and charge balanced.
Compounds:
- H(+) (MNXM1; mnx:PROTON), H, charge 1, SMILES [H+]
- Reduced-ferredoxins (MNXM681091; seedM:cpd28082), Fe2S2*8, charge 5, SMILES [*][*][Fe+2]1([*][*])S[Fe+3]([*][*])([*][*])S1
- a 1-[(6Z,9Z,12Z)-octadectrienoyl]-2-acyl-glycerolipid (MNXM729155; chebi:87017), C22H34O5*2, charge 0, SMILES [*]OC[C@@H](COC(=O)CCCC/C=C\C/C=C\C/C=C\CCCCC)OC([*])=O
- O2 (MNXM735438; chebi:15379), O2, charge 0, SMILES O=O
- Oxidized-ferredoxins (MNXM588581; seedM:cpd27757), Fe2S2*8, charge 6, SMILES [*][*][Fe+3]1([*][*])S[Fe+3]([*][*])([*][*])S1
- a 1-[(6Z,9Z,12Z,15Z)-octadectetraenoyl]-2-acyl-glycerolipid (MNXM729446; chebi:87024), C22H32O5*2, charge 0, SMILES [*]OC[C@@H](COC(=O)CCCC/C=C\C/C=C\C/C=C\C/C=C\CC)OC([*])=O
- H2O (WATER; mnx:WATER), H2O, charge 0, SMILES [H]O[H]

The same reaction in each source database:
- ModelSEED rxn48326: O2 + 2 H+ + 2 Reduced-ferredoxins + 1-gamma-linolenoyl-2-acyl-glycerolipids = 2 H2O + 2 Oxidized-ferredoxins + 1-stearidonoyl-2-acyl-glycerolipids
